Pathway figure: Role of MALT1 in signaling to NFKB in ABC DLBCL
Paper: A New “Brew” of MALT1 Inhibitors. Ryan M. Young, et al. Cancer Cell. 2012 Dec 11;22(6):706-707. PMC4053348, F1
Text mining of the figure suggests these Homo sapiens genes: BCR, MYD88, CD79A, CD79B, PYY, SYK, IRAK4, IRAK1, BTK, CARD11, BCL10, MALT1, CYLD

Caption: Role of MALT1 in signaling to NF-κB in ABC DLBCL. Shown are two prominent pathways leading to NF-κB activation in ABC DLBCL: chronic active BCR signaling and constitutive MYD88 signaling. MALT1 plays a key role in the BCR pathway in two ways. First, as a component of the CBM complex with CARD11 and BCL10, MALT1 helps recruit and activate IκB kinase (IKK). Second, MALT1 protease activity potentiates NF-κB signaling by cleaving and inactivating two negative regulators of IKK, A20 (TNFAIP3) and CYLD. Shown are recurrent mutations in ABC DLBCL tumors that cause or intensify NF-κB activity.
